# malonyl-CoA:isoflavone-7-O-beta-D-glucoside 6''-O-malonyltransferase
KEGG reaction R07719

[Equation]
Glycitin + Malonyl-CoA <=> Malonylglycitin + CoA

[Compounds]
- CoA (C00010, C21H36N7O16P3S)
- Malonyl-CoA (C00083, C24H38N7O19P3S)
- Glycitin (C16195, C22H22O10)
- Malonylglycitin (C16197, C25H24O13)

[Substrate-product pairs]
- CoA / Malonyl-CoA (RC00004)
- Glycitin / Malonylglycitin (RC00041)

[Pathways]
- Isoflavonoid biosynthesis (map00943)

[Enzymes]
- isoflavone-7-O-beta-glucoside 6''-O-malonyltransferase (EC 2.3.1.115)

[Orthologs]
- isoflavone 7-O-glucoside-6''-O-malonyltransferase (IF7MAT, K13264)
